# persulfide dioxygenase
EC 1.13.11.18
Class: Oxidoreductases > Acting on single donors with incorporation of molecular oxygen (oxygenases) > With incorporation of two atoms of oxygen
Systematic name: S-sulfanylglutathione:oxygen oxidoreductase
Also called: sulfur oxygenase (incorrect); sulfur:oxygen oxidoreductase (incorrect); sulfur dioxygenase (incorrect)

[Reaction]
- S-sulfanylglutathione + O2 + H2O = glutathione + sulfite + 2 H+ (overall reaction)
- (1a) S-sulfanylglutathione + O2 = S-sulfinatoglutathione + H+
- (1b) S-sulfinatoglutathione + H2O = glutathione + sulfite + H+ (spontaneous)

[Reactions in KEGG]
- S-Sulfanylglutathione + Oxygen + H2O <=> Glutathione + Sulfite (R08678)
- S-Sulfanylglutathione + Oxygen <=> S-Sulfinatoglutathione (R11946)
- S-Sulfinatoglutathione + H2O <=> Glutathione + Sulfite (R11947)

[Substrates]
- S-sulfanylglutathione; O2; H2O; S-sulfinatoglutathione

[Products]
- glutathione; sulfite; H+; S-sulfinatoglutathione

[Pathways]
- Sulfur metabolism (map00920)
- Metabolic pathways (map01100)
- Microbial metabolism in diverse environments (map01120)

[Comment]
- An iron protein. Perthiols, formed spontaneously by interactions between thiols and elemental sulfur or sulfide, are the only acceptable substrate to the enzyme. The sulfite that is formed by the enzyme can be further converted into sulfate, thiosulfate or S-sulfoglutathione (GSSO3-) non-enzymically [2].

[Orthologs]
- sulfur dioxygenase (ETHE1, K17725): human ETHE1; Arabidopsis GLY3

[History]
- EC 1.13.11.18 created 1972, modified 2015

[References]
- Suzuki I and Silver M. The initial product and properties of the sulfur-oxidizing enzyme of thiobacilli. Biochim Biophys Acta 122:22-33 (1966) PMID:5968172
- Rohwerder T and Sand W. The sulfane sulfur of persulfides is the actual substrate of the sulfur-oxidizing enzymes from Acidithiobacillus and Acidiphilium spp. Microbiology 149:1699-710 (2003) PMID:12855721
- Liu H et al. Distribution, diversity, and activities of sulfur dioxygenases in heterotrophic bacteria. Appl Environ Microbiol 80:1799-806 (2014) PMID:24389926
- Holdorf MM et al. Arabidopsis ETHE1 encodes a sulfur dioxygenase that is essential for embryo and endosperm development. Plant Physiol 160:226-36 (2012) PMID:22786886
- Pettinati I et al. Crystal structure of human persulfide dioxygenase: structural basis of ethylmalonic encephalopathy. Hum Mol Genet 24:2458-69 (2015) PMID:25596185
